Organism: Homo sapiens

Regulation collected from pathway and interaction resources:
AR (Androgen receptor) regulates transcription of [this gene product] [HTRIdb; PMID 20610535]
FOXP3 (Forkhead box protein P3) regulates transcription of [this gene product] [HTRIdb; PMID 20554955]
hsa-miR-31 targets the mRNA of [this gene product] [miRecords; PMID 20980827]
hsa-miR-31* targets the mRNA of [this gene product] [miRecords; PMID 20980827]

Intercellular roles and location: intracellular

Target: YPEL2
Identifier: Q96QA6
Protein name: Protein yippee-like 2